Enzyme: guanosine deaminase
EC 3.5.4.15
Class: Hydrolases > Acting on carbon-nitrogen bonds, other than peptide bonds > In cyclic amidines
Systematic name: guanosine aminohydrolase
Also called: guanosine aminase

Reaction
  guanosine + H2O = xanthosine + NH3

Reactions in KEGG
  Guanosine + H2O <=> Xanthosine + Ammonia (R02145)

Substrates
  guanosine; H2O

Products
  xanthosine; NH3

Orthologs
  guanosine deaminase (GSDA, K28932): Arabidopsis AT5G28050

History
  EC 3.5.4.15 created 1972

References
  Isihida Y et al. Studies on the guanosine degrading system in bacterial cell. III. Preparation and properties of guanosine deaminase. Agric Biol Chem 33:384-390 (1969)
